CeRNA regulatory network centred on hsa‐miR‐362‐5p
A Novel Long Noncoding RNA–LNC000133 Associated With Steroid‐Induced Osteonecrosis of the Femoral Head Promotes Osteoblast Differentiation Through Bone Marrow Mesenchymal Stem Cells‐Derived Exosomes Pathway: A Bioinformatics Validation and Detailed Mechanistic Study. Chengbin Yang, et al. J Cell Mol Med. 2026 Apr;30(8). PMC13090172, F2

CeRNA regulatory network centred on hsa‐miR‐362‐5p. ceRNA, competing endogenous RNA; Orange V‐shaped nodes represent lncRNAs; the central red hexagon represents hsa‐miR‐362‐5p; mRNAs are represented by rhombus and triangle shapes in different colours. Green diamonds indicate genes in the TGF‐β signalling pathway; purple parallelograms indicate Wnt signalling pathway genes; blue triangles represent membrane trafficking‐related genes; and pink diamonds indicate genes involved in apoptosis or transcriptional regulation; All red shapes represent the signalling pathway axis investigated in this study. Edges denote predicted or validated interactions

Automatic matches of the figure's words to Homo sapiens gene names (unchecked): MIR34AHG, RUNX2, BAMBI, BMP2, BMPR1A, DKK1, CTNNBIP1, BCL9, LRP6, TEAD1, MCL1, KCNQ1OT1, AKT3, YAP1, PARP1, SNHG16, TP53BP2, VAMP4, RAB11FIP2, XIST, STX6
